Regulator: MITF (melanocyte inducing transcription factor)
Organism: Homo sapiens
Source: CollecTRI2
Regulator class: DNA-binding transcription factor
Content: signed links from curated resources and from text mining of abstracts (ExTRI2); counts in brackets are statements of an increase or a decrease

Activated targets (127):
- ABCB5 (ATP binding cassette subfamily B member 5): ExTRI2 (2 up, 0 down); PMID 31595650
- ACHE (acetylcholinesterase (Yt blood group)): ExTRI2 (2 up, 0 down); PMID 30076217
- ACP5 (acid phosphatase 5, tartrate resistant): ExTRI2, TRRUST, TFactS, SIGNOR, DoRothEA_A (11 up, 2 down); PMID 11481336, 15737031, 1999537, 10750559, 17403896, 11425859, 14962802, 14584903 and 5 more
- ALDH1A1 (aldehyde dehydrogenase 1 family member A1): ExTRI2; PMID 24733089
- APEX1 (apurinic/apyrimidinic endodeoxyribonuclease 1): ExTRI2, TFactS, DoRothEA_A (6 up, 0 down); PMID 1999537, 18971960, 27261482, 27042933
- ATF2 (activating transcription factor 2): ExTRI2; PMID 34923233
- ATP6V0D2 (ATPase H+ transporting V0 subunit d2): ExTRI2; PMID 23379601
- BAHCC1 (BAH domain and coiled-coil containing 1): ExTRI2; PMID 37924516
- BCL2 (BCL2 apoptosis regulator): ExTRI2, TFactS, SIGNOR, GEREDB, DoRothEA_A (14 up, 1 down); PMID 1999537, 19067971, 12086670, 19192212, 17266927, 37123908, 19995375, 16034081 and 10 more
- BEST1 (bestrophin 1): ExTRI2, TRRUST, TFactS, SIGNOR, GEREDB, NTNU Curated, DoRothEA_A (12 up, 0 down); PMID 14982938, 20530484, 1999537, 19067971, 18849347, 17085443
- BIRC7 (baculoviral IAP repeat containing 7): ExTRI2, HTRI, TRRUST, TFactS, DoRothEA_A (6 up, 0 down); PMID 18451137, 1999537, 19067971, 25401301, 29369499
- BPTF (bromodomain PHD finger transcription factor): ExTRI2 (2 up, 0 down); PMID 27185926
- CADM1 (cell adhesion molecule 1): ExTRI2, TFactS, GEREDB (2 up, 0 down); PMID 1999537, 12456501, 15277223, 16605125
- CALCR (calcitonin receptor): ExTRI2; PMID 28607030
- CCDC183 (coiled-coil domain containing 183): ExTRI2; PMID 35957803
- CCL3 (C-C motif chemokine ligand 3): ExTRI2; PMID 37529050
- CCL4 (C-C motif chemokine ligand 4): ExTRI2; PMID 37529050
- CCND1 (cyclin D1): ExTRI2; PMID 22647378
- CD40LG (CD40 ligand): TRRUST; PMID 11425859
- CD63 (CD63 molecule): ExTRI2 (2 up, 1 down); PMID 37123908, 25605940, 35550198
- CD81 (CD81 molecule): ExTRI2; PMID 36736273
- CDH1 (cadherin 1): ExTRI2, TFactS, NTNU Curated (2 up, 0 down); PMID 1999537, 11818451, 32495878, 33744299
- CDK2 (cyclin dependent kinase 2): ExTRI2, TRRUST, TFactS, DoRothEA_A (3 up, 1 down); PMID 15607961, 1999537, 19067971, 19995375, 28263292, 18628967, 19192212, 29507054 and 1 more
- CDK7 (cyclin dependent kinase 7): ExTRI2; PMID 30651597
- CDKN1A (cyclin dependent kinase inhibitor 1A): ExTRI2, TFactS, GOA, GEREDB, NTNU Curated (15 up, 1 down); PMID 1999537, 19067971, 15716956, 20067556, 27702651, 19995375, 22138449, 17266927 and 1 more
- CEACAM1 (CEA cell adhesion molecule 1): ExTRI2; PMID 26301891
- CITED1 (Cbp/p300 interacting transactivator with ED-rich tail 1): ExTRI2; PMID 25755924
- CLCN7 (Cl-/H+ antiporter 7): ExTRI2, TFactS, DoRothEA_A (5 up, 0 down); PMID 1999537, 19067971, 17105730, 18313864
- CMA1 (chymase 1): ExTRI2, TFactS, GEREDB (5 up, 0 down); PMID 1999537, 9376586, 24440533, 18284417
- CTNNB1 (catenin beta 1): ExTRI2; PMID 34923233
- CTSK (cathepsin K): ExTRI2, TRRUST, TFactS, DoRothEA_A (13 up, 1 down); PMID 21602817, 19067971, 17403896, 17403683, 11331755, 19288495, 30816596, 17105730 and 4 more
- CXCL10 (C-X-C motif chemokine ligand 10): ExTRI2; PMID 30502589
- DAPL1 (death associated protein like 1): ExTRI2; PMID 29171181
- DCSTAMP (dendrocyte expressed seven transmembrane protein): ExTRI2, NTNU Curated (5 up, 0 down); PMID 21990371, 23980096, 28978095, 22388090
- DCT (dopachrome tautomerase): ExTRI2, TRRUST, TFactS, SIGNOR, NTNU Curated, DoRothEA_A (45 up, 4 down); PMID 15892717, 1999537, 19067971, 22371403, 12032083, 12753399, 14706856, 31208857 and 46 more
- DIAPH1 (diaphanous related formin 1): ExTRI2, TFactS, NTNU Curated, DoRothEA_A (3 up, 1 down); PMID 1999537, 19067971, 17182868
- DICER1 (dicer 1, ribonuclease III): ExTRI2 (2 up, 0 down); PMID 20550935, 30842276, 20557478
- EDN1 (endothelin 1): ExTRI2; PMID 28606996
- EDNRB (endothelin receptor type B): ExTRI2, GEREDB (2 up, 0 down); PMID 18039926, 26030901
- FOS (Fos proto-oncogene, AP-1 transcription factor subunit): ExTRI2, TRRUST, DoRothEA_A (6 up, 0 down); PMID 14737107
- FOXM1 (forkhead box M1): ExTRI2; PMID 30910803
- GATA4 (GATA binding protein 4): ExTRI2 (2 up, 0 down); PMID 26388265
- GMPR (guanosine monophosphate reductase): ExTRI2; PMID 27181209
- GPNMB (glycoprotein nmb): ExTRI2, TRRUST, TFactS, GOA, DoRothEA_A (19 up, 2 down); PMID 18983539, 1999537, 19067971, 25889792, 27515299, 27188392, 31347172, 18313864 and 8 more
- GPR143 (G protein-coupled receptor 143): ExTRI2, TFactS, DoRothEA_A (2 up, 0 down); PMID 1999537, 19067971, 15254223
- GREB1 (growth regulating estrogen receptor binding 1): ExTRI2 (2 up, 0 down); PMID 37658191
- GTF2H1 (general transcription factor IIH subunit 1): ExTRI2; PMID 30651597
- GZMB (granzyme B): ExTRI2, TFactS, NTNU Curated (2 up, 0 down); PMID 1999537, 9558376, 16034081
- HDC (histidine decarboxylase): ExTRI2 (4 up, 1 down); PMID 29277702, 37529050, 35052608
- HIF1A (hypoxia inducible factor 1 subunit alpha): ExTRI2, TRRUST, NTNU Curated, DoRothEA_A (11 up, 0 down); PMID 22012259, 15983061, 19995375, 31207090, 16386209, 26999813, 27220989
- HOXB4 (homeobox B4): ExTRI2, HTRI, TRRUST, DoRothEA_A (2 up, 0 down); PMID 11085749, 24696000
- HPGDS (hematopoietic prostaglandin D synthase): ExTRI2, TFactS, GEREDB (3 up, 0 down); PMID 1999537, 15375155
- ID2 (inhibitor of DNA binding 2): ExTRI2; PMID 33082558
- IGF1 (insulin like growth factor 1): ExTRI2; PMID 23349796
- ITGA4 (integrin subunit alpha 4): ExTRI2, TFactS (3 up, 0 down); PMID 1999537, 35108651, 23243277
- ITGA9 (integrin subunit alpha 9): ExTRI2 (2 up, 0 down); PMID 22138449
- KCND3 (potassium voltage-gated channel subfamily D member 3): ExTRI2; PMID 32193365
- KIT (KIT proto-oncogene, receptor tyrosine kinase): ExTRI2, TRRUST, TFactS, GEREDB, DoRothEA_A (16 up, 0 down); PMID 19937254, 1999537, 19067971, 11174389, 8695840, 25810396, 36241703, 11076759 and 5 more
- LAMP1 (lysosome associated membrane protein 1): ExTRI2; PMID 25605940
- LINC00518 (long independently transcribed non-coding RNA 518): ExTRI2 (2 up, 0 down); PMID 33371395, 7767460
- MC1R (melanocortin 1 receptor): ExTRI2, TRRUST, GEREDB (8 up, 1 down); PMID 12204775, 31318566, 10623832, 21119619, 22564683
- MET (MET proto-oncogene, receptor tyrosine kinase): ExTRI2, TRRUST, TFactS, GEREDB, DoRothEA_A (6 up, 0 down); PMID 17371876, 1999537, 19067971, 20067553, 20068147, 32319656, 16455654, 27220989 and 2 more
- MIR211 (microRNA 211): ExTRI2 (4 up, 0 down); PMID 30290719, 23934065, 24039954, 31646527, 28445987, 26599548, 21072171
- MIR2115 (microRNA 2115): ExTRI2; PMID 28684402
- MIRLET7C (microRNA let-7c): ExTRI2; PMID 34186058
- MITF (melanocyte inducing transcription factor): NTNU Curated; PMID 12048204
- MLANA (melan-A): ExTRI2, TRRUST, TFactS, SIGNOR, GEREDB, DoRothEA_A (7 up, 0 down); PMID 12819038, 14744763, 1999537, 19067971, 20099279, 24733089, 31354817, 27515936 and 4 more
- MMP14 (matrix metallopeptidase 14): ExTRI2; PMID 21577209
- MSI2 (musashi RNA binding protein 2): ExTRI2; PMID 29171181
- MTOR (mechanistic target of rapamycin kinase): ExTRI2; PMID 37123908, 32495878
- MYC (MYC proto-oncogene, bHLH transcription factor): ExTRI2; PMID 16034081, 30651597
- NF2 (NF2, moesin-ezrin-radixin like (MERLIN) tumor suppressor): ExTRI2; PMID 29249622
- NFATC1 (nuclear factor of activated T cells 1): ExTRI2 (2 up, 0 down); PMID 25152440, 17158225
- NFE2L2 (NFE2 like bZIP transcription factor 2): ExTRI2 (3 up, 0 down); PMID 32361183, 37509452, 36933392
- NFYA (nuclear transcription factor Y subunit alpha): ExTRI2; PMID 24696000
- NGFR (nerve growth factor receptor): ExTRI2, TFactS (4 up, 0 down); PMID 1999537, 19067971, 9326226
- NMB (neuromedin B): ExTRI2; PMID 27078017
- NOX4 (NADPH oxidase 4): ExTRI2; PMID 22401855
- NPPB (natriuretic peptide B): ExTRI2, NTNU Curated (3 up, 0 down); PMID 16998588
- NUP62 (nucleoporin 62): ExTRI2 (2 up, 0 down); PMID 37509452
- OCA2 (OCA2 melanosomal transmembrane protein): ExTRI2, TRRUST, SIGNOR, DoRothEA_A (4 up, 0 down); PMID 22234890
- OCSTAMP (osteoclast stimulatory transmembrane protein): ExTRI2; PMID 28978095
- OSCAR (osteoclast associated Ig-like receptor): ExTRI2, TFactS (10 up, 0 down); PMID 1999537, 19067971, 12695521, 16046394, 16322470, 17158225
- OSTM1 (osteoclastogenesis associated transmembrane protein 1): ExTRI2; PMID 17105730
- PAEP (progestagen associated endometrial protein): ExTRI2; PMID 21960753
- PAH (phenylalanine hydroxylase): ExTRI2; PMID 18177348
- PAPOLB (poly(A) polymerase beta): ExTRI2; PMID 11425859
- PMEL (premelanosome protein): ExTRI2, TRRUST, TFactS, GOA, SIGNOR, GEREDB, DoRothEA_A (12 up, 2 down); PMID 12819038, 1999537, 19067971, 24769727, 20099279, 11076759, 16964280, 14643677 and 8 more
- PPARGC1A (PPARG coactivator 1 alpha): ExTRI2, TRRUST, DoRothEA_A (4 up, 1 down); PMID 23416000, 23477830, 25736533, 29486165, 36429010, 25297634, 36933392, 26387540
- PPP3CA (protein phosphatase 3 catalytic subunit alpha): ExTRI2; PMID 33082558
- PRF1 (perforin 1): NTNU Curated; PMID 11264174
- PRKCB (protein kinase C beta): ExTRI2, TRRUST, DoRothEA_A; PMID 16411896
- PTGDR (prostaglandin D2 receptor): ExTRI2; PMID 35957803
- RAB27A (RAB27A, member RAS oncogene family): ExTRI2, TFactS, DoRothEA_A (5 up, 0 down); PMID 1999537, 19067971, 18281284, 26387540
- RAB38 (RAB38, member RAS oncogene family): ExTRI2; PMID 30072397
- RAB7B (RAB7B, member RAS oncogene family): ExTRI2; PMID 25605940
- RBPJ (recombination signal binding protein for immunoglobulin kappa J region): ExTRI2; PMID 30699982
- RDH5 (retinol dehydrogenase 5): ExTRI2 (2 up, 0 down); PMID 26876013
- RET (ret proto-oncogene): ExTRI2; PMID 29240767, 20068147
- RLBP1 (retinaldehyde binding protein 1): ExTRI2 (2 up, 0 down); PMID 26876013
- RNF125 (ring finger protein 125): ExTRI2; PMID 26027934
- SCD (stearoyl-CoA desaturase): ExTRI2; PMID 31733993, 36429010
- SERPINE1 (serpin family E member 1): ExTRI2, TFactS, GEREDB, NTNU Curated (4 up, 0 down); PMID 19067971, 15961275
- SERPINF1 (serpin family F member 1): ExTRI2, TRRUST, SIGNOR, DoRothEA_A (8 up, 1 down); PMID 22115973, 25447045, 25030625, 27515936, 37070131
- SIRT1 (sirtuin 1): ExTRI2; PMID 24742694
- SLC11A1 (solute carrier family 11 member 1): ExTRI2; PMID 18191835
- SLC45A2 (solute carrier family 45 member 2): ExTRI2, GEREDB; PMID 16963427, 12128226
- SLTM (SAFB like transcription modulator): ExTRI2 (5 up, 0 down); PMID 19995375, 20067553, 31547367, 17371876, 24443471
- SNAI2 (snail family transcriptional repressor 2): ExTRI2, TFactS, NTNU Curated, DoRothEA_A (5 up, 0 down); PMID 1999537, 12444107, 22503751, 36866769
- SPP1 (secreted phosphoprotein 1): ExTRI2; PMID 23349796, 35849803
- STIM1 (stromal interaction molecule 1): ExTRI2; PMID 36356899
- TBX2 (T-box transcription factor 2): ExTRI2, TFactS, NTNU Curated (3 up, 0 down); PMID 1999537, 10770922, 26486273
- TCF7L2 (transcription factor 7 like 2): ExTRI2; PMID 35957803
- TFF3 (trefoil factor 3): ExTRI2; PMID 10587517
- TNFRSF11A (TNF receptor superfamily member 11a): GEREDB, NTNU Curated; PMID 18759249, 17164294
- TPH1 (tryptophan hydroxylase 1): ExTRI2, TFactS, NTNU Curated (2 up, 0 down); PMID 1999537, 12220516, 9558376, 27084713
- TPSAB1 (tryptase alpha/beta 1): ExTRI2, SIGNOR (7 up, 2 down); PMID 20513998, 14527958, 11157480, 11741327, 18284417
- TPSB2 (tryptase beta 2): ExTRI2, TFactS (17 up, 0 down); PMID 1999537, 15451032, 19067971, 11751862, 10467408, 7802662, 8839840, 11741327 and 3 more
- TPSD1 (tryptase delta 1): NTNU Curated; PMID 11741327
- TRPC1 (transient receptor potential cation channel subfamily C member 1): ExTRI2 (11 up, 0 down); PMID 9593634, 12663655, 32731323, 36235295, 22371403, 14717844, 22465131, 12204775 and 6 more
- TRPM1 (transient receptor potential cation channel subfamily M member 1): ExTRI2, TRRUST, TFactS, SIGNOR, DoRothEA_A (13 up, 0 down); PMID 14744763, 15577322, 20482673, 1999537, 19067971, 29545604, 21072171, 27515936 and 7 more
- TYR (tyrosinase): ExTRI2, TRRUST, TFactS, GOA, SIGNOR, GEREDB, NTNU Curated, DoRothEA_A (134 up, 14 down); PMID 10080955, 12034359, 23872139, 10587587, 12136092, 18424413, 21910056, 22259223 and 165 more
- TYRP1 (tyrosinase related protein 1): ExTRI2, TRRUST, TFactS, SIGNOR, DoRothEA_A (46 up, 5 down); PMID 10080955, 22371403, 8995290, 12136092, 1999537, 19067971, 8749302, 17071589 and 55 more
- VEGFA (vascular endothelial growth factor A): ExTRI2, NTNU Curated (3 up, 0 down); PMID 22419845, 31207090
- VPS26A (VPS26 retromer complex component A): ExTRI2; PMID 31694921
- VPS35 (VPS35 retromer complex component): ExTRI2; PMID 31694921
- ZEB2 (zinc finger E-box binding homeobox 2): ExTRI2; PMID 34923233

Repressed targets (56):
- SDC1 (syndecan 1): ExTRI2, GEREDB (0 up, 2 down); PMID 15226356
- KCNMA1 (potassium calcium-activated channel subfamily M alpha 1): ExTRI2, TRRUST; PMID 21072171
- DKK3 (dickkopf Wnt signaling pathway inhibitor 3): ExTRI2; PMID 22792072
- PAX6 (paired box 6): ExTRI2, GEREDB, NTNU Curated (0 up, 5 down); PMID 17277739, 15978250, 9466887, 23610061, 15166150
- FAM3C (FAM3 metabolism regulating signaling molecule C): ExTRI2 (1 up, 1 down); PMID 28545079
- PTGDS (prostaglandin D2 synthase): ExTRI2, GEREDB (4 up, 1 down); PMID 16337607, 35550198
- NR1H3 (nuclear receptor subfamily 1 group H member 3): ExTRI2; PMID 26972667
- DCTN6 (dynactin subunit 6): ExTRI2 (1 up, 1 down); PMID 21278797, 17266927
- PTGS2 (prostaglandin-endoperoxide synthase 2): ExTRI2, NTNU Curated (1 up, 1 down); PMID 24471568
- CPT1B (carnitine palmitoyltransferase 1B): ExTRI2 (0 up, 3 down); PMID 38016436
- MKI67 (marker of proliferation Ki-67): ExTRI2, GEREDB (0 up, 2 down); PMID 17266927
- POU5F1 (POU class 5 homeobox 1): ExTRI2; PMID 21278797
- SLC2A2 (solute carrier family 2 member 2): ExTRI2 (0 up, 2 down); PMID 23610061
- SH3BP4 (SH3 domain binding protein 4): ExTRI2; PMID 28819321
- BCL2A1 (BCL2 related protein A1): ExTRI2, TRRUST, DoRothEA_A (2 up, 2 down); PMID 23447565, 24733089
- S100A4 (S100 calcium binding protein A4): ExTRI2 (0 up, 3 down); PMID 29679610
- ZEB1 (zinc finger E-box binding homeobox 1): GOA
- PRDM1 (PR/SET domain 1): ExTRI2; PMID 25678371
- CXCL8 (C-X-C motif chemokine ligand 8): ExTRI2, CytReg, NTNU Curated (2 up, 5 down); PMID 20573688, 24471568, 23144021
- CDH2 (cadherin 2): ExTRI2; PMID 33438577
- FOXD3 (forkhead box D3): ExTRI2; PMID 21164369, 23615280
- EGFR (epidermal growth factor receptor): ExTRI2 (0 up, 2 down); PMID 33916908, 25789707
- NPPA (natriuretic peptide A): ExTRI2; PMID 16998588
- TP53 (tumor protein p53): ExTRI2 (0 up, 2 down); PMID 20388797, 26845432
- SMAD3 (SMAD family member 3): ExTRI2, GEREDB (0 up, 2 down); PMID 14527958
- GATA6 (GATA binding protein 6): ExTRI2 (0 up, 2 down); PMID 34296805
- CEBPA (CCAAT enhancer binding protein alpha): ExTRI2; PMID 33323974
- PTEN (phosphatase and tensin homolog): ExTRI2; PMID 34140478
- ERBIN (erbb2 interacting protein): ExTRI2 (3 up, 2 down); PMID 26025865
- TOP1 (DNA topoisomerase I): ExTRI2; PMID 34560251
- APAF1 (apoptotic peptidase activating factor 1): ExTRI2; PMID 36351409
- JUN (Jun proto-oncogene, AP-1 transcription factor subunit): ExTRI2; PMID 26530832
- RUNX2 (RUNX family transcription factor 2): ExTRI2; PMID 33413419
- CDKN1B (cyclin dependent kinase inhibitor 1B): GEREDB; PMID 19100253
- FN1 (fibronectin 1): ExTRI2; PMID 21996743
- PAX4 (paired box 4): ExTRI2, NTNU Curated (0 up, 3 down); PMID 23610061
- ITGBL1 (integrin subunit beta like 1): ExTRI2; PMID 33413419
- MIR541 (microRNA 541): ExTRI2; PMID 24722296
- AXL (AXL receptor tyrosine kinase): ExTRI2; PMID 33119145
- NANOG (Nanog homeobox): ExTRI2; PMID 21278797
- PTX3 (pentraxin 3): ExTRI2; PMID 31253871
- SOX10 (SRY-box transcription factor 10): ExTRI2; PMID 21203491
- SNAI1 (snail family transcriptional repressor 1): ExTRI2; PMID 21996743
- CEBPB (CCAAT enhancer binding protein beta): ExTRI2 (0 up, 3 down); PMID 28536633
- AKT1 (AKT serine/threonine kinase 1): ExTRI2; PMID 32495878, 26845432
- SDHB (succinate dehydrogenase complex iron sulfur subunit B): ExTRI2; PMID 31207090
- CD274 (CD274 molecule): ExTRI2 (1 up, 1 down); PMID 34942512, 33276788, 30711516
- IRF4 (interferon regulatory factor 4): ExTRI2 (0 up, 3 down); PMID 15226356, 25678371
- NDST2 (N-deacetylase and N-sulfotransferase 2): ExTRI2, GEREDB (1 up, 2 down); PMID 11342428
- CLK4 (CDC like kinase 4): ExTRI2; PMID 35092699
- FGF19 (fibroblast growth factor 19): ExTRI2; PMID 22792072
- ERBB3 (erb-b2 receptor tyrosine kinase 3): ExTRI2; PMID 27391157
- TGFA (transforming growth factor alpha): ExTRI2; PMID 33916908
- HDAC2 (histone deacetylase 2): ExTRI2; PMID 33797132
- TPSG1 (tryptase gamma 1): ExTRI2, GEREDB (2 up, 1 down); PMID 11741327
- CDKN2A (cyclin dependent kinase inhibitor 2A): ExTRI2, TFactS, DoRothEA_A (4 up, 3 down); PMID 1999537, 19067971, 19995375, 15623583

Targets with no sign in the literature, given a positive sign by the database's default rules (42):
- ADAM10 (ADAM metallopeptidase domain 10): ExTRI2; PMID 33789714
- ANXA1 (annexin A1): ExTRI2; PMID 33293474
- ASAH1 (N-acylsphingosine amidohydrolase 1): ExTRI2; PMID 30254208
- BAD (BCL2 associated agonist of cell death): GEREDB; PMID 19192212
- BCL2L1 (BCL2 like 1): ExTRI2; PMID 17384650
- BDNF (brain derived neurotrophic factor): ExTRI2; PMID 28545079
- BRCA1 (BRCA1 DNA repair associated): ExTRI2; PMID 21501420
- C21orf91 (chromosome 21 open reading frame 91): ExTRI2; PMID 34145395
- CDK4 (cyclin dependent kinase 4): ExTRI2; PMID 29545604, 18628967
- CRYAB (crystallin alpha B): ExTRI2; PMID 30310055
- CYP27A1 (cytochrome P450 family 27 subfamily A member 1): ExTRI2; PMID 33794192
- CYP4F3 (cytochrome P450 family 4 subfamily F member 3): ExTRI2; PMID 33794192
- DIRC3 (disrupted in renal carcinoma 3): ExTRI2; PMID 31881017
- EPAS1 (endothelial PAS domain protein 1): ExTRI2; PMID 28545079
- ETV1 (ETS variant transcription factor 1): ExTRI2; PMID 36241703
- EZH2 (enhancer of zeste 2 polycomb repressive complex 2 subunit): ExTRI2; PMID 23962556
- FANCD2 (FA complementation group D2): ExTRI2; PMID 27827420
- FBXO32 (F-box protein 32): ExTRI2; PMID 33462405
- FZD7 (frizzled class receptor 7): ExTRI2; PMID 33293474
- GDF15 (growth differentiation factor 15): ExTRI2; PMID 18754039
- HERC2 (HECT and RLD domain containing E3 ubiquitin protein ligase 2): ExTRI2, TRRUST, DoRothEA_A; PMID 22234890
- IDH1 (isocitrate dehydrogenase (NADP(+)) 1): ExTRI2; PMID 38014031
- ITPR1 (inositol 1,4,5-trisphosphate receptor type 1): DoRothEA_A
- KDM5B (lysine demethylase 5B): ExTRI2; PMID 28545079
- MAPRE2 (microtubule associated protein RP/EB family member 2): DoRothEA_A
- MCAM (melanoma cell adhesion molecule): ExTRI2; PMID 33371469
- MIR1276 (microRNA 1276): ExTRI2; PMID 32673666
- MYL1 (myosin light chain 1): GEREDB; PMID 17438132
- MYL4 (myosin light chain 4): NTNU Curated; PMID 17438132
- MYO5A (myosin VA): ExTRI2; PMID 27939378
- NNT (nicotinamide nucleotide transhydrogenase): ExTRI2; PMID 38014031
- PDP1 (pyruvate dehydrogenase phosphatase catalytic subunit 1): ExTRI2; PMID 27871875
- PTGR1 (prostaglandin reductase 1): ExTRI2; PMID 33293474
- RAB17 (RAB17, member RAS oncogene family): ExTRI2; PMID 21291502
- RB1CC1 (RB1 inducible coiled-coil 1): ExTRI2; PMID 31628467
- SLC7A5 (solute carrier family 7 member 5): ExTRI2; PMID 32240722
- STARD13 (StAR related lipid transfer domain containing 13): DoRothEA_A
- TBC1D1 (TBC1 domain family member 1): DoRothEA_A
- TNFRSF14 (TNF receptor superfamily member 14): ExTRI2; PMID 31741766, 33276788
- TYRL (tyrosinase like (pseudogene)): TFactS
- ULK1 (unc-51 like autophagy activating kinase 1): ExTRI2; PMID 31628467
- VIM (vimentin): ExTRI2; PMID 32495878
